# Smyd2 (SET and MYND domain containing 2)

Organism: Mus musculus
Source: PhosphoSitePlus regulatory sites

Modified sites with a known effect (1):
- Y240 phosphorylation: GDEVFTSyIDLLYPT | domain SET | function: methylation; enzymatic activity, induced | note: induces histone methylation | PMID 16805913

Protein type: EC 2.1.1.43; METHYLTRANSFERASE; Methyltransferase; Methyltransferase, protein lysine
UniProt: Q8R5A0
